Subunit: SLC15A4
Organism: Homo sapiens

Complexes listed under this subunit:
SLC15A4, TASL [PDB, hu.MAP, hu.MAP2, hu.MAP3; PDB:8jzu, PDB:8wx5]
SLC15A4 x2 [PDB; PDB:8qsl, PDB:8qsk, PDB:8wx4, PDB:8jzs, PDB:8jzx, PDB:8wx3]